Biosynthetic pathway connects cryptic ribosomally synthesized posttranslationally modified peptide genes with pyrroloquinoline alkaloids
Biosynthetic pathway connects cryptic ribosomally synthesized posttranslationally modified peptide genes with pyrroloquinoline alkaloids. Peter A. Jordan, et al. Cell Chem Biol. 2016 Dec 22;23(12):1504-1514. PMC5182094, F2

A. Alignment of the ammosamide (amm) and lymphostin (lym) biosynthetic gene clusters. Related orphaned gene cluster (xan) from S. xanthophaeus also included. ORFs of high sequence homology are connected with a dotted line. TAR cloning sites for amm are indicated with “X”. Conserved genes are indicated with brackets and tailoring genes are outline in black. B. For ammosamide B and lymphostin, structural features derived from tailoring genes in their respective pathways are highlighted in grey. C. Aligned translated sequences of the short ORFs in amm, lym, and xan pathways. FNLD motif is in bold. Abbreviations: H = hypothetical protein; LD = lantibiotic dehydratase; P = peptidase; O = oxidoreductase; Amt = amido transferase; M = methyl transferase; Hal = halogenase. Pairs of ‡ * ¤ ¥ indicate homologues.

Possible Homo sapiens genes, matched automatically to the figure's text: BAX, HAL, AMT
